Mfng (MGI:MGI:1095404)
Organism: Mus musculus
Type: Gene Ontology causal activity model

Annotated activities:
- Mfng acts causally upstream of or within positive regulation of Notch signaling pathway [direct assay: PMID 15574878]
- Mfng acts causally upstream of or within blastocyst formation [mutant phenotype: PMID 27869233]
- Mfng acts causally upstream of or within positive regulation of protein binding [direct assay: PMID 15574878]